Glycine biosynthesis in Escherichia coli (strain SMS-3-5 / SECEC)

Class: Amino-acid biosynthesis

Sub-pathway: glycine from L-serine
Step 1 of 1: Serine hydroxymethyltransferase, gene glyA (EcSMS35_2704), UniProt B1LNK7, EC 2.1.2.1
  (6R)-5,10-methylene-5,6,7,8-tetrahydrofolate + glycine + H2O = (6S)-5,6,7,8-tetrahydrofolate + L-serine [RHEA:15481]
  Cofactors: pyridoxal 5'-phosphate
  Location: Cytoplasm
  Function: Catalyzes the reversible interconversion of serine and glycine with tetrahydrofolate (THF) serving as the one-carbon carrier. This reaction serves as the major source of one-carbon groups required for the biosynthesis of purines, thymidylate, methionine, and other important biomolecules. Also exhibits THF-independent aldolase activity toward beta-hydroxyamino acids, producing glycine and aldehydes, via a retro-aldol mechanism.
  Evidence for the pathway: by sequence model
